Category: Guided entry of tail-anchored proteins complex subunits
Organism: Homo sapiens
Source: HGNC, mainclass

Members (3):
CAMLG, GET1, GET3